Text mining of the figure suggests these Homo sapiens genes: FES, ATP6V0D1, STAT3, KEAP1, PGAM5, CA9, AIFM1, AIM2, ZBP1, MLKL, GSDMD

Caption: Roles of other types of regulated cell death (RCD) in atherosclerosis (AS). Some other RCD have been confirmed to be related to AS. First, cuproptosis is initiated by copper dyshomeostasis, characterized by the aggregation of lipoylated proteins and the loss of Fe-S cluster proteins, which ultimately results in mitochondrial dysfunction, and cell death. Second, lysosome-dependent cell death (LDCD), triggered by oxidized low-density lipoprotein (ox-LDL), is marked by lysosomal membranes permeabilization (LMP) and the release of cathepsins. Third, NETotic cell death is characterized by nicotinamide adenine dinucleotide phosphate hydrides (NADPH) oxidase-mediated reactive oxygen species (ROS) production, histones citrullination, and excessive neutrophil extracellular traps (NETs) release in response to infection or injury. Fourth, paraptosis is a nonapoptotic form of cell death mediated through insulin-like growth factor I receptor (IGFIR)-mitogen-activated protein kinase (MAPK) signaling pathways. It is characterized by the accumulation of large vacuoles derived from both dilated endoplasmic reticulum (ER) and mitochondria under conditions of impaired proteostasis and imbalanced ion homeostasis. In addition, there are some other types of RCD that are suggested to be involved in the progression of AS, but direct evidence is still lacking. Fifth, alkaliptosis is triggered by alkaline agents, which inhibit carbonic anhydrase 9 (CA9) via nuclear factor-κB (NF-κB) and facilitates the formation of ATPase H+ transporting V0 subunit D1 (ATP6V0D1)-signal transducer and activator of transcription 3 (STAT3) complex, leading to lysosomal acidification and cytosolic alkalinization. Sixth, oxeiptosis is a ROS-induced cell death type, characterized by dissociation of phosphoglycerate mutase 5 (PGAM5) from Kelch-like ECH-associated protein 1 (KEAP1), subsequently leading to PGAM5 translocation into the nucleus, where it interacts with and dephosphorylates apoptosis-inducing factor mitochondria-associated 1 (AIFM1). Seventh, entotic cell death is primarily driven by matrix detachment via Rho family GTPase 3 (Rnd3)-RhoA-Rho-associated protein kinase (ROCK)-Actomyosin pathway to promote cell internalization, and then the engulfed cells may undergo division, release, or degradation. Eighth, PANoptosis is characterized by a multifaceted mechanism, which simultaneously activates pyroptosis, apoptosis, and necroptosis. ox-LDL-treated macrophages, human umbilical vein endothelial cell (HUVEC) and vascular smooth muscle cell (VSMC) highly expressed PANoptosis-based genes, specifically absent in melanoma 2 (AIM2) and Z-DNA-binding protein 1 (ZBP1). GSDMD: gasdermin D; MLKL: mixed lineage kinase domain-like protein
Paper: Distinct types of regulated cell death in atherosclerosis. Danyi Cao, et al. J Pharm Anal. 2026 Apr;16(4). PMC13099948, F6
Pathway figure: Other types of regulated cell death (RCD) in atherosclerosis (AS)
